Organism: Pseudomonas aeruginosa PAO1
Location: Unknown
General function: cobalamin biosynthetic process

Protein: hypothetical protein (PA2947); also called cbiG; cobE